EC 2.7.7.7: DNA-directed DNA polymerase (part 2 of 2)

Other names: DNA-dependent DNA polymerase; DNA nucleotidyltransferase (DNA-directed)
Class: Transferases (EC 2.-.-.-) > Transferring phosphorus-containing groups (EC 2.7.-.-) > Nucleotidyltransferases (EC 2.7.7.-)
Reaction catalysed:
- DNA(n) + a 2'-deoxyribonucleoside 5'-triphosphate = DNA(n+1) + diphosphate
Rhea reactions: DNA(n) + a 2'-deoxyribonucleoside 5'-triphosphate = DNA(n+1) + diphosphate (RHEA:22508)
Comments:
- Catalyzes DNA-template-directed extension of the 3'-end of a DNA strand by one nucleotide at a time.
- Cannot initiate a chain de novo.
- Requires a primer which may be DNA or RNA.
- See also EC 2.7.7.49.
Cofactors recorded on its proteins: Mg(2+) (410), Mn(2+) (49), [4Fe-4S] cluster (37), Zn(2+) (1)

- Lactococcus lactis subsp. lactis (strain IL1403) (Streptococcus lactis): polA (Q9CDS1), dnaE (Q9CI70), polC (Q9CDT7), dinB (Q9CE21)
- Latilactobacillus sakei subsp. sakei (strain 23K) (Lactobacillus sakei subsp. sakei): polC (Q38W73)
- Legionella pneumophila (strain Corby): dinB (A5IH02)
- Legionella pneumophila (strain Lens): dinB (Q5WYY8)
- Legionella pneumophila (strain Paris): dinB (Q5X7J1)
- Legionella pneumophila subsp. pneumophila (strain Philadelphia 1 / ATCC 33152 / DSM 7513): dinB (Q5ZY20)
- Leishmania donovani: O00874
- Leptospira interrogans serogroup Icterohaemorrhagiae serovar Lai (strain 56601): dinB (Q8F8Q2)
- Leptospira interrogans serogroup Icterohaemorrhagiae serovar copenhageni (strain Fiocruz L1-130): dinB (Q72MY7)
- Levilactobacillus brevis (strain ATCC 367 / BCRC 12310 / CIP 105137 / JCM 1170 / LMG 11437 / NCIMB 947 / NCTC 947) (Lactobacillus brevis): polC (Q03QS9)
- Ligilactobacillus salivarius (strain UCC118) (Lactobacillus salivarius): polC (Q1WUF9)
- Limosilactobacillus reuteri (strain DSM 20016) (Lactobacillus reuteri): polC (A5VJD5)
- Listeria innocua serovar 6a (strain ATCC BAA-680 / CLIP 11262): polC (Q92C34), dinB (Q92A40)
- Listeria monocytogenes serotype 4a (strain HCC23): dinB (B8DBV7)
- Listeria monocytogenes serotype 4b (strain CLIP80459): dinB (C1KWR9)
- Listeria monocytogenes serotype 4b (strain F2365): polC (Q720A2), dinB (Q71Y46)
- Listeria monocytogenes serovar 1/2a (strain ATCC BAA-679 / EGD-e): polC (Q8Y7G1), dinB (Q8Y5T0)
- Listeria welshimeri serovar 6b (strain ATCC 35897 / DSM 20650 / CCUG 15529 / CIP 8149 / NCTC 11857 / SLCC 5334 / V8): polC (A0AIC1), dinB (A0AK80)
- Lymantria dispar multicapsid nuclear polyhedrosis virus (LdMNPV): POL (P30318)
- Macaca fascicularis (Crab-eating macaque) (Cynomolgus monkey): POLL (Q4R380)
- Maedi visna virus (strain 1514 / clone LV1-1KS1) (MVV) (Visna lentivirus): pol (P23426)
- Maedi visna virus (strain 1514 / clone LV1-1KS2) (MVV) (Visna lentivirus): pol (P23427)
- Maedi visna virus (strain 1514) (MVV) (Visna lentivirus): pol (P03370)
- Maedi visna virus (strain KV1772) (MVV) (Visna lentivirus): pol (P35956)
- Mannheimia succiniciproducens (strain KCTC 0769BP / MBEL55E): dinB (Q65TG8)
- Marinobacter nauticus (strain ATCC 700491 / DSM 11845 / VT8) (Marinobacter aquaeolei): dinB (A1U339)
- Marinomonas sp. (strain MWYL1): dinB (A6W1V6)
- Mason-Pfizer monkey virus (MPMV) (Simian Mason-Pfizer virus): gag-pro-pol (P07572)
- Mesocricetus auratus (Golden hamster): POLD1 (P97283)
- Mesorhizobium japonicum (strain LMG 29417 / CECT 9101 / MAFF 303099) (Mesorhizobium loti (strain MAFF 303099)): dnaE2 (Q98E34), dinB1 (Q98LV1), dinB2 (Q98JM5), dinB3 (Q98NW7)
- Metallosphaera sedula (strain ATCC 51363 / DSM 5348 / JCM 9185 / NBRC 15509 / TH2): dbh (A4YEC1)
- Methanocaldococcus jannaschii (strain ATCC 43067 / DSM 2661 / JAL-1 / JCM 10045 / NBRC 100440) (Methanococcus jannaschii): polC (Q59024), polB (Q58113), pol (Q58295)
- Methanocella arvoryzae (strain DSM 22066 / NBRC 105507 / MRE50): polC (Q0W5U6)
- Methanococcoides burtonii (strain DSM 6242 / NBRC 107633 / OCM 468 / ACE-M): polC (Q12TF2)
- Methanococcus maripaludis (strain C5 / ATCC BAA-1333): polC (A4G0G9)
- Methanococcus maripaludis (strain C6 / ATCC BAA-1332): polC (A9A8R5)
- Methanococcus maripaludis (strain C7 / ATCC BAA-1331): polC (A6VI14)
- Methanococcus maripaludis (strain DSM 14266 / JCM 13030 / NBRC 101832 / S2 / LL): polC (Q6M191)
- Methanococcus vannielii (strain ATCC 35089 / DSM 1224 / JCM 13029 / OCM 148 / SB): polC (A6URH2)
- Methanococcus voltae: pol (P52025)
- Methanocorpusculum labreanum (strain ATCC 43576 / DSM 4855 / Z): polC (A2SU54)
- Methanoculleus marisnigri (strain ATCC 35101 / DSM 1498 / JR1): polC (A3CXE7), dbh (A3CSG3)
- Methanopyrus kandleri (strain AV19 / DSM 6324 / JCM 9639 / NBRC 100938): polC (Q8TUV3)
- Methanosarcina acetivorans (strain ATCC 35395 / DSM 2834 / JCM 12185 / C2A): polC (Q8THG5), dbh (Q8TIW3)
- Methanosarcina barkeri (strain Fusaro / DSM 804): polC (Q46E19)
- Methanosarcina mazei (strain ATCC BAA-159 / DSM 3647 / Goe1 / Go1 / JCM 11833 / OCM 88) (Methanosarcina frisia): polC (Q8PXH2), dbh1 (Q8PYH6), dbh2 (Q8PT42)
- Methanosphaera stadtmanae (strain ATCC 43021 / DSM 3091 / JCM 11832 / MCB-3): polC (Q2NHG2)
- Methanospirillum hungatei JF-1 (strain ATCC 27890 / DSM 864 / NBRC 100397 / JF-1): polC (Q2FSF9)
- Methanothermobacter thermautotrophicus (strain ATCC 29096 / DSM 1053 / JCM 10044 / NBRC 100330 / Delta H) (Methanobacterium thermoautotrophicum): polC (O27579), polB (O27456), polB1 (O27276), polB2 (O26310)
- Methanothrix thermoacetophila (strain DSM 6194 / JCM 14653 / NBRC 101360 / PT) (Methanosaeta thermophila): polC (A0B8K5)
- Methylococcus capsulatus (strain ATCC 33009 / NCIMB 11132 / Bath): dnaE2 (Q605W1)
- Moloney murine leukemia virus (isolate Shinnick) (MoMLV): gag-pol (P03355)
- Monkeypox virus (MPXV): OPG071 (A0A7H0DN44)
- Moorella thermoacetica (strain ATCC 39073 / JCM 9320): dinB (Q2RJ46)
- Mouse intracisternal a-particle IL3 (IAP-IL3): P12894
- Mouse intracisternal a-particle MIA14 (IAP-MIA14): pol (P11368)
- Mouse mammary tumor virus (strain BR6) (MMTV): gag-pro-pol (P03365)
- Mouse mammary tumor virus (strain C3H) (MMTV): gag-pro-pol (P11283)
- Murid herpesvirus 1 (strain Smith) (MuHV-1) (Mouse cytomegalovirus): UL54 (P27172)
- Murine leukemia virus (strain BM5 eco): gag-pol (Q7SVK7)
- Mus musculus (Mouse): Pold1 (P52431), Pole (Q9WVF7), Polg (P54099), Pola1 (P33609), Polb (Q8K409), Poll (Q9QXE2), Polm (Q9JIW4), Poln (Q7TQ07), Polq (Q8CGS6), Polh (Q9JJN0), Poli (Q6R3M4), Polk (Q9QUG2), Primpol (Q6P1E7), Rev3l (Q61493)
- Mycobacterium bovis (strain ATCC BAA-935 / AF2122/97): dnaE2 (Q7TWL9), polA (P0A551), dnaE (P63978), dnaX (P63976), dinB1 (P63986), dinB2 (P63988)
- Mycobacterium leprae (strain TN): polA (P46835), dnaE (Q9X7F0)
- Mycobacterium phage D29 (Mycobacteriophage D29): 44 (O64235)
- Mycobacterium phage L5 (Mycobacteriophage L5): 44 (Q05254)
- Mycobacterium tuberculosis (strain ATCC 25618 / H37Rv): dnaE2 (P9WNT5), polA (P9WNU5), dnaE1 (P9WNT7), dnaX (P9WNT9), dinB1 (P9WNT3), dinB2 (P9WNT1), holA (P71730)
- Mycobacterium tuberculosis (strain CDC 1551 / Oshkosh): dnaE2 (P9WNT4), polA (P9WNU4), dnaE1 (P9WNT6), dnaX (P9WNT8), dinB1 (P9WNT2), dinB2 (P9WNT0)
- Mycolicibacterium paratuberculosis (strain ATCC BAA-968 / K-10) (Mycobacterium paratuberculosis): dnaE2 (Q73U92)
- Mycoplasmoides genitalium (strain ATCC 33530 / DSM 19775 / NCTC 10195 / G37) (Mycoplasma genitalium): dnaE (Q49405), dnaX (P47658), polC (P47277), holA (Q49416)
- Mycoplasmoides pneumoniae (strain ATCC 29342 / M129 / Subtype 1) (Mycoplasma pneumoniae): dnaE (P75404), dnaX (P75177), polC (P75080), holA (Q50362)
- Mycoplasmopsis pulmonis (strain UAB CTIP) (Mycoplasma pulmonis): polC (P47729)
- Mycosarcoma maydis (Corn smut fungus) (Ustilago maydis): POL2 (Q4PFV5)
- Nanoarchaeum equitans (strain Kin4-M): polC (Q74N29)
- Natronomonas pharaonis (strain ATCC 35678 / DSM 2160 / CIP 103997 / JCM 8858 / NBRC 14720 / NCIMB 2260 / Gabara) (Halobacterium pharaonis): polC (Q3IU54)
- Neisseria gonorrhoeae (strain ATCC 700825 / FA 1090): dinB (Q5F8N2)
- Neisseria meningitidis serogroup A / serotype 4A (strain DSM 15465 / Z2491): dnaE (Q9JVX8), dinB (Q9JRG1)
- Neisseria meningitidis serogroup B (strain ATCC BAA-335 / MC58): dnaE (Q9JXZ2), dinB (Q9JYS8)
- Neisseria meningitidis serogroup C / serotype 2a (strain ATCC 700532 / DSM 15464 / FAM18): dinB (A1KUQ3)
- Neurospora crassa: P33537
- Neurospora crassa (strain ATCC 24698 / 74-OR23-1A / CBS 708.71 / DSM 1257 / FGSC 987): mip-1 (Q9Y767)
- Neurospora intermedia: P33538
- Nitratiruptor phage NrS-1: 28 (M5AAG8)
- Nitrosopumilus maritimus (strain SCM1): dbh (A9A3A9)
- Nocardia farcinica (strain IFM 10152): dnaE2 (Q5Z1D1)
- Oceanobacillus iheyensis (strain DSM 14371 / CIP 107618 / JCM 11309 / KCTC 3954 / HTE831): polC (Q8EQU6), dinB (Q8EQ56)
- Opitutus terrae (strain DSM 11246 / JCM 15787 / PB90-1): dinB (B1ZN03)
- Orangutan hepatitis B virus (isolate Somad) (HBVoru): P (Q9J5S2)
- Orf virus (strain NZ2) (OV NZ-2): POL (Q84173)
- Orgyia pseudotsugata multicapsid polyhedrosis virus (OpMNPV): POL (Q83948)
- Oryza sativa subsp. japonica (Rice): POLD1 (Q9LRE6), POLD2 (Q9LRE5), Os01g0868300 (O48653), POLL (Q67VC8), Os08g0175300 (Q6Z4T5), Os08g0175600 (Q6Z4T3)
- Ostreid herpesvirus 1 (isolate France) (OsHV-1) (Pacific oyster herpesvirus): ORF100 (Q6R7C9)
- Oxytricha trifallax (Sterkiella histriomuscorum): Q27152
- Paramecium bursaria Chlorella virus 1 (PBCV-1): DPO (P30321)
- Paramecium bursaria Chlorella virus NY2A (PBCV-NY2A): DPO (P30320)
- Pasteurella multocida (strain Pm70): dnaE (Q9CPK3), dnaQ (Q9CPE0), dinB (Q9CNG4)
- Pectobacterium atrosepticum (strain SCRI 1043 / ATCC BAA-672) (Erwinia carotovora subsp. atroseptica): dinB (Q6D1H8)
- Pediococcus pentosaceus (strain ATCC 25745 / CCUG 21536 / LMG 10740 / 183-1w): polC (Q03FS8)
- Pelotomaculum thermopropionicum (strain DSM 13744 / JCM 10971 / SI): dinB (A5D243)
- Petunia vein clearing virus (isolate Hohn) (PVCV): Q6XKE6
- Petunia vein clearing virus (isolate Shepherd) (PVCV): Q91DM0
- Phaeocystis pouchetii virus (PpV01): dpo (A7U6F3)
- Photorhabdus laumondii subsp. laumondii (strain DSM 15139 / CIP 105565 / TT01) (Photorhabdus luminescens subsp. laumondii): dinB (Q7N7B6)
- Picrophilus torridus (strain ATCC 700027 / DSM 9790 / JCM 10055 / NBRC 100828 / KAW 2/3): polC (Q6L1K9), dbh (Q6KZW2)
- Plasmodium falciparum (isolate 3D7): PREX (Q8ILY1)
- Plasmodium falciparum (isolate K1 / Thailand): POLD (P30315)
- Podospora anserina (Pleurage anserina): Q01529
- Protochlamydia amoebophila (strain UWE25): dinB (Q6MA55)
- Pseudoalteromonas atlantica (strain T6c / ATCC BAA-1087): dinB (Q15YP8)
- Pseudoalteromonas translucida (strain TAC 125): dinB (Q3II35)
- Pseudomonas aeruginosa (strain ATCC 15692 / DSM 22644 / CIP 104116 / JCM 14847 / LMG 12228 / 1C / PRS 101 / PAO1): dnaE2 (Q9I5Q2), polA (Q9HT80), dnaE (Q9HXZ1), dinB (Q9I534), holB (P52024), holC (O68823)
- Pseudomonas aeruginosa (strain UCBPP-PA14): dinB (Q02I83)
- Pseudomonas entomophila (strain DSM 28517 / CCUG 61470 / CECT 7985 / L48): dinB (Q1I6D5)
- Pseudomonas fluorescens: dnaE (Q9XDH6)
- Pseudomonas fluorescens (strain ATCC BAA-477 / NRRL B-23932 / Pf-5): dnaE2 (Q4KAD4)
- Pseudomonas fluorescens (strain Pf0-1): dnaE2 (Q3KBG7), dinB (Q3KH18)
- Pseudomonas paraeruginosa (strain DSM 24068 / PA7) (Pseudomonas aeruginosa (strain PA7)): dnaE2 (A6VAU7), dinB (A6VA50)
- Pseudomonas phage M6: gp62 (P0DTK4)
- Pseudomonas putida (strain ATCC 47054 / DSM 6125 / CFBP 8728 / NCIMB 11950 / KT2440): dnaE2 (Q88I82), dinB (Q88NK4)
- Pseudomonas putida (strain ATCC 700007 / DSM 6899 / JCM 31910 / BCRC 17059 / LMG 24140 / F1): dinB (A5VZT3)
- Pseudomonas putida (strain GB-1): dinB (B0KTK6)
- Pseudomonas savastanoi pv. phaseolicola (strain 1448A / Race 6) (Pseudomonas syringae pv. phaseolicola (strain 1448A / Race 6)): dnaE2 (Q48IB1), dinB (Q48FB2)
- Pseudomonas syringae pv. syringae (strain B728a): dnaE2 (Q4ZTG0), dinB (Q4ZWM4)
- Pseudomonas syringae pv. tomato (strain ATCC BAA-871 / DC3000): dnaE2 (Q881T7), dinB (Q87Y22)
- Psittacid herpesvirus 1 (isolate Amazon parrot/-/97-0001/1997) (PsHV-1) (Pacheco's disease virus): UL30 (Q6UDK1)
- Pyramimonas orientalis virus (PoV01): dpo (A7U6F2)
- Pyrococcus abyssi: polI (P0CL76)
- Pyrococcus abyssi (strain GE5 / Orsay): polC (Q9V2F4), polB (Q9V2F3), polI (P0CL77)
- Pyrococcus furiosus (strain ATCC 43587 / DSM 3638 / JCM 8422 / Vc1): polC (P81409), polB (P81412), pol (P61875)
- Pyrococcus glycovorans: pol (Q9HH06)
- Pyrococcus horikoshii (strain ATCC 700860 / DSM 12428 / JCM 9974 / NBRC 100139 / OT-3): polC (O57861), polB (O57863), pol (O59610)
- Pyrococcus sp. (strain GB-D): pol (Q51334)
- Pyrococcus woesei: pol (P61876)
- Radiation murine leukemia virus: pol (P11227)
- Ralstonia nicotianae (strain ATCC BAA-1114 / GMI1000) (Ralstonia solanacearum): dnaE2 (Q8XRN1), dinB (Q8XZ19)
- Ralstonia pickettii (strain 12J): dnaE2 (B2UJ29)
- Rat cytomegalovirus (strain Maastricht): UL54 (Q85428)
- Rattus norvegicus (Rat): Pold1 (O54747), Polg (Q9QYV8), Pola1 (O89042), Polb (P06766), Poll (Q5RKI3)
- Red sea bream iridovirus (RSIV): O70736
- Rhesus cytomegalovirus (strain 68-1) (RhCMV): UL54 (O71121)
- Rhizobium leguminosarum: polA (Q9S1G2)
- Rhizobium meliloti (strain 1021) (Ensifer meliloti) (Sinorhizobium meliloti): dnaE2-1 (Q92LA6), dnaE2-2 (Q92ZJ6), dinB1 (Q92QM8), dinB2 (Q92XH8)
- Rhodobacter capsulatus (strain ATCC BAA-309 / NBRC 16581 / SB1003): dnaQ (O68045)
- Rhodopirellula baltica (strain DSM 10527 / NCIMB 13988 / SH1): dnaE2 (Q7UXK9), dinB (Q7USY7)
- Rhodopseudomonas palustris (strain ATCC BAA-98 / CGA009): dnaE2 (Q6N8V0)
- Rhodopseudomonas palustris (strain BisA53): dnaE2 (Q07QK9)
- Rhodopseudomonas palustris (strain BisB5): dnaE2 (Q139V1)
- Rhodopseudomonas palustris (strain HaA2): dnaE2 (Q2IU52)
- Rickettsia bellii (strain RML369-C): polA (Q1RH76), dnaE (Q1RKF9), dnaQ (Q1RJM1)
- Rickettsia conorii (strain ATCC VR-613 / Malish 7): polA (Q92GB7), dnaE (Q92GB2), dnaQ (Q92GL1)
- Rickettsia felis (strain ATCC VR-1525 / URRWXCal2) (Rickettsia azadi): polA (Q9RAA9), dnaE (Q4UK40), dnaQ (Q4UN31)
- Rickettsia helvetica: polA (Q9RLB6)
- Rickettsia prowazekii (strain Madrid E): polA (O05949), dnaE (O05974), dnaQ (Q9ZCJ9), holA (Q9ZDX5), holc (Q9ZC94)
- Rickettsia typhi (strain ATCC VR-144 / Wilmington): polA (Q9RLA0), dnaE (Q68VX1), dnaQ (Q68W16)
- Rous sarcoma virus subgroup B (strain Schmidt-Ruppin) (RSV-SR-B): gag-pol (O92956)
- Rous sarcoma virus subgroup C (strain Prague) (RSV-Pr-C): gag-pol (P03354)
- Ruegeria pomeroyi (strain ATCC 700808 / DSM 15171 / DSS-3) (Silicibacter pomeroyi): dnaE2 (Q5LVN0)
- Saccharolobus shibatae (strain ATCC 51178 / DSM 5389 / JCM 8931 / NBRC 15437 / B12) (Sulfolobus shibatae): dpo3 (O05706)
- Saccharolobus solfataricus (Sulfolobus solfataricus): dbh (P96022)
- Saccharolobus solfataricus (strain ATCC 35092 / DSM 1617 / JCM 11322 / P2) (Sulfolobus solfataricus): dbh (Q97W02), dpo1 (P26811), dpo2 (Q07635), dpo3 (P95979)
- Saccharomyces cerevisiae (Baker's yeast): TY1B (Q07163)
- Saccharomyces cerevisiae (strain ATCC 204508 / S288c) (Baker's yeast): POL4 (P25615), POL31 (P46957), POL3 (P15436), POL2 (P21951), MIP1 (P15801), POL1 (P13382), REV3 (P14284), RAD30 (Q04049), TY1B-A (O13527), TY1B-BL (Q12490), TY1B-BR (Q12193), TY2B-B (Q12491), TY2B-C (P25384), TY1B-DR1 (Q03855), TY1B-DR3 (Q99231), TY1B-DR4 (Q07793), TY1B-DR5 (P0C2I2), TY1B-DR6 (P0C2I3), TY2B-DR1 (Q12472), TY2B-DR2 (Q03494), TY2B-DR3 (Q07791), TY1B-ER1 (Q03612), TY1B-ER2 (Q03619), TY2B-F (P0CX63), TY1B-GR1 (Q12141), TY1B-GR2 (Q12269), TY1B-GR3 (Q12316), TY2B-GR1 (Q12337), TY2B-GR2 (P0CX64), TY3B-G (Q99315), TY1B-H (O13535), TY4B-H (P0C2J7), TY3B-I (Q7LHG5), TY1B-JR1 (P47098), TY1B-JR2 (P47100), TY4B-J (P47024), TY1B-LR1 (Q12088), TY1B-LR2 (P0C2I5), TY1B-LR3 (P0C2I6), TY1B-LR4 (P0C2I7), TY2B-LR1 (P0C2J3), TY2B-LR2 (P0C2J5), TY1B-ML1 (Q04711), TY1B-ML2 (Q03434), TY1B-MR1 (Q04214), TY1B-MR2 (Q04670), TY1B-NL1 (Q12112), TY1B-NL2 (Q99337), TY1B-OL (Q12273), TY1B-OR (Q92393), TY2B-OR1 (Q12113), TY2B-OR2 (Q12501), TY1B-PL (Q12414), TY1B-PR1 (P0C2I9), TY1B-PR2 (P0C2J0), TY1B-PR3 (P0C2J1), TY4B-P (A0A0B7P3V8)
- Saccharophagus degradans (strain 2-40 / ATCC 43961 / DSM 17024): dnaE2 (Q21LY9)
- Saccharopolyspora erythraea (strain ATCC 11635 / DSM 40517 / JCM 4748 / NBRC 13426 / NCIMB 8594 / NRRL 2338): dnaE (P34699)
- Saimiriine herpesvirus 2 (strain 11) (SaHV-2) (Herpesvirus saimiri): 9 (P24907)
- Salmonella arizonae (strain ATCC BAA-731 / CDC346-86 / RSK2980): dinB (A9MNS1)
- Salmonella choleraesuis (strain SC-B67): dinB (Q57SU1)
- Salmonella paratyphi A (strain ATCC 9150 / SARB42): dinB (Q5PF76)
- Salmonella paratyphi B (strain ATCC BAA-1250 / SPB7): dinB (A9MY13)
- Salmonella typhi: dnaQ (P0A1H0), dinB (P63990)
- Salmonella typhimurium (strain LT2 / SGSC1412 / ATCC 700720): polA (Q9F173), dnaE (P14567), dnaQ (P0A1G9), dnaX (P74876), dinB (P63989)
- Schizosaccharomyces pombe (Fission yeast): Tf1-107 (Q01910)
- Schizosaccharomyces pombe (strain 972 / ATCC 24843) (Fission yeast): pol4 (Q09693), cdc1 (P87324), pol3 (P30316), pol2 (P87154), mip1 (Q12704), pol1 (P28040), rev3 (Q9P6L6), mug40 (O74944), Tf2-10 (A0AAN2H6E2), Tf2-11 (Q9UR07), Tf2-12 (P0CT41), Tf2-13 (A0AAN2H8A8), Tf2-1 (P0CT34), Tf2-2 (P0CT35), Tf2-3 (P0CT36), Tf2-4 (P0CT37), Tf2-5 (P0CT38), Tf2-6 (P0CT39), Tf2-7 (P0CT42), Tf2-8 (P0CT43), Tf2-9 (P0CT40)
- Serratia proteamaculans (strain 568): dinB (A8GAC8)
- Sheep pulmonary adenomatosis virus (Jaagsiekte sheep retrovirus) (JSRV): pol (P31623)
- Shewanella amazonensis (strain ATCC BAA-1098 / SB2B): dinB (A1S8M3)
- Shewanella baltica (strain OS155 / ATCC BAA-1091): dinB (A3D147)
- Shewanella baltica (strain OS185): dinB (A6WRW5)
- Shewanella baltica (strain OS195): dinB (A9L0T3)
- Shewanella denitrificans (strain OS217 / ATCC BAA-1090 / DSM 15013): dinB (Q12Q05)
- Shewanella frigidimarina (strain NCIMB 400): dinB (Q086K1)
- Shewanella halifaxensis (strain HAW-EB4): dinB (B0TQD1)
- Shewanella loihica (strain ATCC BAA-1088 / PV-4): dinB (A3QGY9)
- Shewanella oneidensis (strain ATCC 700550 / JCM 31522 / CIP 106686 / LMG 19005 / NCIMB 14063 / MR-1): dinB (Q8EHU9)
- Shewanella pealeana (strain ATCC 700345 / ANG-SQ1): dinB (A8H771)
- Shewanella sediminis (strain HAW-EB3): dinB (A8FYV3)
- Shewanella sp. (strain ANA-3): dinB (A0KTR5)
- Shewanella sp. (strain MR-4): dinB (Q0HLP0)
- Shewanella sp. (strain MR-7): dinB (Q0HY21)
- Shewanella sp. (strain W3-18-1): dinB (A1RMZ5)
- Shewanella woodyi (strain ATCC 51908 / MS32): dinB (B1KD33)
- Shigella boydii serotype 18 (strain CDC 3083-94 / BS512): dinB (B2U3S3)
- Shigella dysenteriae serotype 1 (strain Sd197): dinB (Q32J17)
- Shigella flexneri: dinB (Q83M86), holE (P0ABT1)
- Shigella sonnei (strain Ss046): dinB (Q3Z5A4)
- Simian foamy virus (isolate chimpanzee) (SFVcpz): pol (Q87040)
- Simian foamy virus type 1 (SFVmac) (SFV-1): pol (P23074)
- Simian foamy virus type 3 (strain LK3) (SFVagm) (SFV-3): pol (P27401)
- Simian immunodeficiency virus (isolate CPZ GAB1) (SIV-cpz) (Chimpanzee immunodeficiency virus): gag-pol (P17283)
- Simian immunodeficiency virus (isolate EK505) (SIV-cpz) (Chimpanzee immunodeficiency virus): gag-pol (Q1A249)
- Simian immunodeficiency virus (isolate F236/smH4) (SIV-sm) (Simian immunodeficiency virus sooty mangabey monkey): gag-pol (P12502)
- Simian immunodeficiency virus (isolate GB1) (SIV-mnd) (Simian immunodeficiency virus mandrill): gag-pol (P22382)
- Simian immunodeficiency virus (isolate MB66) (SIV-cpz) (Chimpanzee immunodeficiency virus): gag-pol (Q1A267)
- Simian immunodeficiency virus (isolate Mm142-83) (SIV-mac) (Simian immunodeficiency virus rhesus monkey): gag-pol (P05896)
- Simian immunodeficiency virus (isolate Mm251) (SIV-mac) (Simian immunodeficiency virus rhesus monkey): gag-pol (P05897)
- Simian immunodeficiency virus (isolate PBj14/BCL-3) (SIV-sm) (Simian immunodeficiency virus sooty mangabey monkey): gag-pol (P19505)
- Simian immunodeficiency virus (isolate TAN1) (SIV-cpz) (Chimpanzee immunodeficiency virus): gag-pol (Q8AII1)
- Simian immunodeficiency virus agm.grivet (isolate AGM gr-1) (SIV-agm.gri) (Simian immunodeficiency virus African green monkey grivet): gag-pol (Q02836)
- Simian immunodeficiency virus agm.vervet (isolate AGM TYO-1) (SIV-agm.ver) (Simian immunodeficiency virus African green monkey vervet): gag-pol (P05895)
- Simian immunodeficiency virus agm.vervet (isolate AGM155) (SIV-agm.ver) (Simian immunodeficiency virus African green monkey vervet): gag-pol (P27973)
- Simian immunodeficiency virus agm.vervet (isolate AGM3) (SIV-agm.ver) (Simian immunodeficiency virus African green monkey vervet): gag-pol (P27980)
- Simian retrovirus SRV-1: pol (P04025)
- Simian retrovirus SRV-2: pol (P51517)
- Sinorhizobium fredii (strain NBRC 101917 / NGR234): dnaE2 (C3M9Z5)
- Sinorhizobium medicae (strain WSM419) (Ensifer medicae): dnaE2 (A6UDW8)
- Snake adenovirus serotype 1 (SnAdV-1): POL (Q8QNT0)
- Spodoptera frugiperda ascovirus 1a (SfAV-1a): ORF1 (Q779J8)
- Squirrel monkey retrovirus (SMRV-H) (SMRV-HLB): pol (P03364)
- Staphylococcus aureus: polC (P0C1P9)
- Staphylococcus aureus (strain COL): dnaE (Q5HF71), polC (Q5HGG7), dinB (Q5HEM7)
- Staphylococcus aureus (strain JH1): dinB (A6U2Z9)
- Staphylococcus aureus (strain JH9): dinB (A5IU61)
- Staphylococcus aureus (strain MRSA252): dnaE (Q6GG04), polC (Q6GHH1), dinB (Q6GFG2)
- Staphylococcus aureus (strain MSSA476): dnaE (Q6G8M4), polC (Q6G9U9), dinB (Q6G838)
- Staphylococcus aureus (strain MW2): dnaE (Q8NW58), polC (P68852), dinB (P58964)
- Staphylococcus aureus (strain Mu3 / ATCC 700698): polC (A7X1P4), dinB (A7X420)
- Staphylococcus aureus (strain Mu50 / ATCC 700699): dnaE (P63979), polC (P63981), dinB (P63991)
- Staphylococcus aureus (strain N315): dnaE (P63980), polC (P63982), dinB (P63992)
- Staphylococcus aureus (strain NCTC 8325 / PS 47): dnaE (Q9F1K0), polC (Q2G1Z8)
- Staphylococcus aureus (strain Newman): polC (A6QGG4), dinB (A6QIC3)
- Staphylococcus aureus (strain USA300): polC (Q2FHH4)
- Staphylococcus aureus (strain bovine RF122 / ET3-1): polC (Q2YXK4), dinB (Q2YU32)
- Staphylococcus carnosus (strain TM300): dinB (B9DMT3)
- Staphylococcus epidermidis (strain ATCC 12228 / FDA PCI 1200): dnaE (Q8CNX0), polC (Q8CPG6), dinB (Q8CNP3)
- Staphylococcus epidermidis (strain ATCC 35984 / DSM 28319 / BCRC 17069 / CCUG 31568 / BM 3577 / RP62A): dnaE (Q5HNK2), polC (Q5HPS7), dinB (Q5HN39)
- Staphylococcus haemolyticus (strain JCSC1435): polC (Q4L5W6), dinB (Q4L7K8)
- Staphylococcus saprophyticus subsp. saprophyticus (strain ATCC 15305 / DSM 20229 / NCIMB 8711 / NCTC 7292 / S-41): polC (Q49X49), dinB (Q49YT9)
- Stenotrophomonas maltophilia (strain K279a): dinB (B2FLR2)
- Stenotrophomonas maltophilia (strain R551-3): dinB (B4SIF5)
- Sterkiella nova (Ciliate) (Oxytricha nova): Q94636
- Streptococcus agalactiae serotype III (strain NEM316): polC (P63983), dinB (Q8E3I8)
- Streptococcus agalactiae serotype Ia (strain ATCC 27591 / A909 / CDC SS700): dinB (Q3JZG9)
- Streptococcus agalactiae serotype V (strain ATCC BAA-611 / 2603 V/R): polC (P63984), dinB (Q8DXW9)
- Streptococcus gordonii (strain Challis / ATCC 35105 / BCRC 15272 / CH1 / DL1 / V288): dinB (A8AUV7)
- Streptococcus mutans serotype c (strain ATCC 700610 / UA159): polC (Q8DWE0), dinB (Q8DVR7)
- Streptococcus phage Cp-1 (Bacteriophage Cp-1): 5 (Q37989)
- Streptococcus pneumoniae (strain ATCC BAA-255 / R6): polA (P59200), polC (Q8DRA5), dinB (Q8DQZ7)
- Streptococcus pneumoniae serotype 2 (strain D39 / NCTC 7466): polC (Q04MH6), dinB (Q04M21)
- Streptococcus pneumoniae serotype 4 (strain ATCC BAA-334 / TIGR4): polA (P59199), polC (Q97SQ2), dinB (Q97SC7)
- Streptococcus pyogenes: dnaE (P0C0F2), polC (P0C0B7)
- Streptococcus pyogenes serotype M1: dnaE (P0C0F3), polC (P0C0B8), dinB (Q99Y66)
- Streptococcus pyogenes serotype M12 (strain MGAS2096): polC (Q1J9R4), dinB (Q1JA16)
- Streptococcus pyogenes serotype M12 (strain MGAS9429): polC (Q1JJW3), dinB (Q1JK63)
- Streptococcus pyogenes serotype M18 (strain MGAS8232): dnaE (Q8P0S5), polC (Q8NZB5), dinB (Q8NZI1)
- Streptococcus pyogenes serotype M2 (strain MGAS10270): polC (Q1JEV4), dinB (Q1JF59)
- Streptococcus pyogenes serotype M28 (strain MGAS6180): polC (Q48R90), dinB (Q48RJ4)
- Streptococcus pyogenes serotype M3 (strain ATCC BAA-595 / MGAS315): dnaE (P0DA74), polC (P0DA76), dinB (P0DA78)
- Streptococcus pyogenes serotype M3 (strain SSI-1): dnaE (P0DA75), polC (P0DA77), dinB (P0DA79)
- Streptococcus pyogenes serotype M4 (strain MGAS10750): polC (Q1J4M0), dinB (Q1J509)
- Streptococcus pyogenes serotype M5 (strain Manfredo): polC (A2RGI3), dinB (A2RCQ1)
- Streptococcus pyogenes serotype M6 (strain ATCC BAA-946 / MGAS10394): dnaE (Q5XBV1), polC (Q5X9U8), dinB (Q5XA48)
- Streptococcus sanguinis (strain SK36): polC (A3CQI2), dinB (A3CKU4)
- Streptococcus suis (strain 05ZYH33): polC (A4VXT1)
- Streptococcus suis (strain 98HAH33): polC (A4W428), dinB (A4VZ21)
- Streptococcus thermophilus (strain ATCC BAA-250 / LMG 18311): polC (Q5M6H0), dinB (Q5M2Y5)
- Streptococcus thermophilus (strain ATCC BAA-491 / LMD-9): polC (Q03MX3), dinB (Q03J54)
- Streptococcus thermophilus (strain CNRZ 1066): polC (Q5M1Y0), dinB (Q5LYC2)
- Streptomyces coelicolor (strain ATCC BAA-471 / A3(2) / M145): dnaE (Q9Z618), dinB (Q9AK82)
- Sulfolobus acidocaldarius (strain ATCC 33909 / DSM 639 / JCM 8929 / NBRC 15157 / NCIMB 11770): dbh (Q4JB80), dpo1 (P95690)
- Sulfurisphaera ohwakuensis: pol-alpha (O50607)
- Sulfurisphaera tokodaii (strain DSM 16993 / JCM 10545 / NBRC 100140 / 7) (Sulfolobus tokodaii): dbh (Q974T8)
- Symbiobacterium thermophilum (strain DSM 24528 / JCM 14929 / IAM 14863 / T): dnaE2 (Q67N73), dinB (Q67QM6)
- Synechocystis sp. (strain ATCC 27184 / PCC 6803 / Kazusa): polA (Q55971), dnaE-N (P74750)
- Teredinibacter turnerae (strain ATCC 39867 / T7901): dnaE2 (C5BNE0)
- Thermococcus aggregans: pol (O33845)
- Thermococcus fumicolans: pol (P74918)
- Thermococcus gorgonarius: pol (P56689)
- Thermococcus hydrothermalis: pol (Q9HH05)
- Thermococcus kodakarensis (strain ATCC BAA-918 / JCM 12380 / KOD1) (Pyrococcus kodakaraensis (strain KOD1)): polC (Q5JET0), pol (P77933)
- Thermococcus litoralis: pol (P30317)
- Thermococcus sp. (strain 9oN-7): pol (Q56366)
- Thermococcus sp. (strain GE8): pol (Q9HH84)
- Thermoplasma acidophilum (strain ATCC 25905 / DSM 1728 / JCM 9062 / NBRC 15155 / AMRC-C165): polC (Q9HM33), polB (Q9HLK5)
- Thermoplasma volcanium (strain ATCC 51530 / DSM 4299 / JCM 9571 / NBRC 15438 / GSS1): polC (Q97CR6)
- Thermotoga maritima (strain ATCC 43589 / DSM 3109 / JCM 10099 / NBRC 100826 / MSB8): dnaE (Q9ZHG4), polC (Q9ZHF6)
- Thermotoga petrophila (strain ATCC BAA-488 / DSM 13995 / JCM 10881 / RKU-1): polC (A5IJJ8)
- Thermus aquaticus: polA (P19821), dnaE (Q9XDH5)
- Thermus caldophilus: polA (P80194)
- Thermus filiformis: polA (O52225)
- Thermus thermophilus: polA (P30313)
- Thermus thermophilus (strain ATCC 27634 / DSM 579 / HB8): polA (P52028)
- Tree shrew adenovirus serotype 1 (TSAdV-1) (Tupaia adenovirus 1): POL (Q88469)
- Treponema denticola (strain ATCC 35405 / DSM 14222 / CIP 103919 / JCM 8153 / KCTC 15104): dinB (Q73P36)
- Treponema pallidum (strain DSM 117211 / Nichols): polA (P74933), dnaE (O83675), dnaQ (O83649)
- Trichoplusia ni ascovirus 2c (TnAV-2c): ORF1 (Q4U3V0)
- Trypanosoma brucei brucei: P27727
- Tupaiid herpesvirus (strain 2) (TuHV-2) (Herpesvirus tupaia (strain 2)): DPOL (Q9YUS2)
- Tupaiid herpesvirus 1 (strain 1) (TuHV-1) (Herpesvirus tupaia (strain 1)): DPOL (Q9YUS3)
- Ureaplasma parvum serovar 3 (strain ATCC 27815 / 27 / NCTC 11736): dinB (B1AJ79)
- Ureaplasma parvum serovar 3 (strain ATCC 700970): dnaE (Q9PQ74), polC (Q9PQB4), dinB (Q9PQ53)
- Ureaplasma urealyticum serovar 10 (strain ATCC 33699 / Western): dinB (B5ZBT4)
- Vaccinia virus (strain Ankara) (VACV): OPG071 (O57191)
- Vaccinia virus (strain Copenhagen) (VACV): OPG071 (P20509)
- Vaccinia virus (strain Western Reserve) (VACV) (Vaccinia virus (strain WR)): OPG071 (P06856)
- Varicella-zoster virus (strain Dumas) (HHV-3) (Human herpesvirus 3): ORF28 (P09252)
- Varicella-zoster virus (strain Oka vaccine) (HHV-3) (Human herpesvirus 3): ORF28 (Q4JQU7)
- Variola virus: OPG071 (P0DOO6)
- Variola virus (isolate Human/India/Ind3/1967) (VARV) (Smallpox virus): OPG071 (P0DOO5)
- Vibrio campbellii (strain ATCC BAA-1116): dnaE2 (A7MUN4)
- Vibrio cholerae serotype O1 (strain ATCC 39315 / El Tor Inaba N16961): dnaE (P52022), dinB (Q9KPS5)
- Vibrio cholerae serotype O1 (strain ATCC 39541 / Classical Ogawa 395 / O395): dinB (A5F5Y1)
- Vibrio cholerae serotype O1 (strain M66-2): dinB (C3LQ59)
- Vibrio parahaemolyticus serotype O3:K6 (strain RIMD 2210633): dnaE2 (Q87N39), dinB (Q87MB4)
- Vibrio phage KVP40 (isolate Vibrio parahaemolyticus/Japan/Matsuzaki/1991) (KVP40) (Bacteriophage KVP40): 43 (Q6WI70)
- Vibrio vulnificus (strain CMCP6): dnaE2 (Q8D8I6), dinB (Q8DBI7)
- Vibrio vulnificus (strain YJ016): dnaE2 (Q7MLY4), dinB (Q7MID6)
- Walleye dermal sarcoma virus (WDSV): gag-pol (O92815)
- Woodchuck hepatitis B virus (isolate 1) (WHV): P (P03160)
- Woodchuck hepatitis B virus (isolate 2) (WHV): P (P06275)
- Woodchuck hepatitis B virus (isolate 59) (WHV): P (P12899)
- Woodchuck hepatitis B virus (isolate 7) (WHV): P (P12898)
- Woodchuck hepatitis B virus (isolate 8) (WHV): P (P17396)
- Woodchuck hepatitis B virus (isolate w64/pWS23) (WHV): P (P11292)
- Woolly monkey hepatitis B virus (isolate Louisville) (WMHBV): P (O71304)
- Woolly monkey sarcoma virus (WMSV) (Simian sarcoma-associated virus): pol (P03359)
- Xanthomonas campestris pv. campestris (strain 8004): dnaE2 (Q4URY1), dinB (Q4UQI2)
- Xanthomonas campestris pv. campestris (strain ATCC 33913 / DSM 3586 / NCPPB 528 / LMG 568 / P 25): dnaE2 (Q8PBL8), dinB (Q8PCW8)
- Xanthomonas campestris pv. campestris (strain B100): dnaE2 (B0RY89)
- Xanthomonas citri pv. citri (strain 306): dnaE2 (Q8PN74), dinB (Q8PGJ4)
- Xanthomonas euvesicatoria pv. vesicatoria (strain 85-10) (Xanthomonas campestris pv. vesicatoria): dnaE2 (Q3BWA6), dinB (Q3BP42)
- Xanthomonas oryzae pv. oryzae (strain KACC10331 / KXO85): dnaE2 (Q5GX78)
- Xanthomonas oryzae pv. oryzae (strain MAFF 311018): dinB (Q2P7M9)
- Xanthomonas oryzae pv. oryzae (strain PXO99A): dnaE2 (B2SI43)
- Xenopus laevis (African clawed frog): polg (Q91684), pola1 (Q9DE46), polb (O57383)
- Xenotropic MuLV-related virus (isolate VP35) (XMRV): gag-pol (Q2F7J3)
- Xenotropic MuLV-related virus (isolate VP42) (XMRV): gag-pol (Q2F7J0)
- Xenotropic MuLV-related virus (isolate VP62) (XMRV): gag-pol (A1Z651)
- Xylella fastidiosa (strain 9a5c): dnaE (Q9PGU4)
- Xylella fastidiosa (strain Temecula1 / ATCC 700964): dnaE (Q87EY0)
- Yarrowia lipolytica (strain CLIB 122 / E 150) (Yeast) (Candida lipolytica): POL2 (Q6C4J0)
- Yersinia enterocolitica serotype O:8 / biotype 1B (strain NCTC 13174 / 8081): dinB (A1JNY3)
- Yersinia pestis: dnaE (O68770), dinB (Q8ZBZ9), holB (O69170)
- Yersinia pestis (strain Pestoides F): dinB (A4TPK8)
- Yersinia pestis bv. Antiqua (strain Antiqua): dinB (Q1C4D9)
- Yersinia pestis bv. Antiqua (strain Nepal516): dinB (Q1CLD4)
- Yersinia pseudotuberculosis serotype I (strain IP32953): dinB (Q66DZ7)
- Yersinia pseudotuberculosis serotype O:1b (strain IP 31758): dinB (A7FLI9)
- Zea mays (Maize): P10582
